chaetocin
organism not stated, Comparative Toxicogenomics Database, MeSH C002511

Chaetocin results in decreased activity of protein:
- EHMT2, SUV39H1 (PMID 27217333)
